6-phosphofructo-2-kinase/fructose-2,6-bisphosphatase (FKFBP, UniProt Q9MB58)

Organism: Arabidopsis thaliana
EC: 2.7.1.105;3.1.3.46

Function:
6-phosphofructo-2-kinase/fructose-2,6-bisphosphatase is an enzyme located in the cytosol that catalyzes both the synthesis and degradation of fructose 2,6-bisphosphate.

Reactions catalysed:
D-Fructose 2,6-bisphosphate + Water => β-D-Fructose 6-phosphate + Phosphate